SFB3 (SGD:S000001140)
Organism: Saccharomyces cerevisiae S288C
Type: Gene Ontology causal activity model

Annotated activities:
- SFB3 acts in COPII-coated vesicle cargo loading [PMID 12941277]
- SFB3 has signal sequence receptor activity [PMID 12941277]
- SFB3 has zinc ion binding [PMID 30358795]
Other statements:
- SFB3 (located in cell periphery) [PMID 26928762]
- SFB3 (located in endoplasmic reticulum) [PMID 26928762]
- SFB3 (located in mating projection tip) [PMID 19053807]
- SFB3 (part of COPII vesicle coat) [PMID 11086000]